Organism: Homo sapiens
Source: miRTarBase
Content: experimentally tested microRNA to target interactions; genes are those of the organism named

Weak evidence from HITS-CLIP, PMID 23313552 (2):
- FOLR1 (folate receptor alpha)
- TEX261 (testis expressed 261)

Weak evidence from HITS-CLIP, PMID 23824327 (10):
ASB6 GK5 HSPA14 ITPRIPL1 PHLDA3 POMGNT1 SFT2D2 TET3 TXNRD3 ZNF689

Weak evidence from HITS-CLIP, PMID 27418678 (2):
- APOBEC3C (apolipoprotein B mRNA editing enzyme catalytic subunit 3C)
- MATCAP1 (microtubule associated tyrosine carboxypeptidase 1)

Weak evidence from HITS-CLIP, PMID 28735896 (1):
MAN2B2

Weak evidence from PAR-CLIP, PMID 20371350 (3):
TIMM8A CACNA1C SCN2B

Weak evidence from PAR-CLIP, PMID 21572407 (2):
STAMBP, PPP2CA

Weak evidence from PAR-CLIP, PMID 22012620 (1):
U2SURP

Weak evidence from PAR-CLIP, PMID 22100165 (2):
SLC10A3, TFPI

Weak evidence from PAR-CLIP, PMID 23446348 (2):
- H1-5 (H1.5 linker histone, cluster member)
- PALM2AKAP2 (PALM2 and AKAP2 fusion)

Weak evidence from PAR-CLIP, PMID 23592263 (11):
- LYPLA2 (lysophospholipase 2)
- PIM3 (Pim-3 proto-oncogene, serine/threonine kinase)
- MSN (moesin)
- TRIP10 (thyroid hormone receptor interactor 10)
- SLC27A1 (solute carrier family 27 member 1)
- CD55 (CD55 molecule (Cromer blood group))
- LMBR1L (limb development membrane protein 1 like)
- RAB5B (RAB5B, member RAS oncogene family)
- MARK2 (microtubule affinity regulating kinase 2)
- HSP90AB1 (heat shock protein 90 alpha family class B member 1)
- UNK (unk zinc finger)

Weak evidence from PAR-CLIP, PMID 26701625 (11):
BAP1, COLGALT1, CTXN1, FSCN1, GIGYF1, INTS3, PKMYT1, SKI, SLC25A22, SLC7A1, SOCS7

Weak evidence from PAR-CLIP, PMID 27292025 (5):
- KDM6B (lysine demethylase 6B)
- MDK (midkine)
- PROSER3 (proline and serine rich 3)
- TESPA1 (thymocyte expressed, positive selection associated 1)
- TMEM184B (transmembrane protein 184B)

microRNA: hsa-miR-4489
